Transdifferentiation of bone-marrow-derived mesenchymal stem cells (MSCs) into the multiple skin component cells
Cell-Type-Specific Differentiation and Molecular Profiles in Skin Transplantation: Implication of Medical Approach for Genetic Skin Diseases. Noritaka Oyama, et al. J Transplant. 2011;2011:501857. PMC3235896, F2

Transdifferentiation of bone-marrow-derived mesenchymal stem cells (MSCs) into the multiple skin component cells. The particular subset(s) of allogenically transferred MSCs, a PDGFRα +/c-kit−/Sca-1− lineage, can differentiate into the keratin-marker-positive epidermal keratinocytes via a paracrine action of HMGB1. In another cascade, the transdifferentiation activity of the MSCs into other skin components such as vasculature (endothelial cells and pericytes) and dermal fibroblasts—albeit much lesser with monocytes, macrophages, and adipocytes—is accelerated by certain cytokine/chemokine signalling, especially CCR7-SLC/CCL21 pathway. These BM-derived multiple cell lineages can be a potential source for supplying skin structural molecules, such as type VII collagen (COLVII) and type XVII collagen (BPAGII; BP180), both of which are essential anchoring molecules in the basement membrane zone (BMZ).

Text mining of the figure suggests these Homo sapiens genes: PDGFRA, HMGB1, CCR7
